Pathway figure: Neuroinflammation-mediated damage mechanisms at the neuromuscular junction in myasthenia gravis
Paper: Neuroinflammation: a critical bridge linking peripheral pathology and age-related degeneration in myasthenia gravis. Fan-yu Liu, et al. Front Med (Lausanne). 2026 May 01;13(NA). PMC13175833, F2
Possible Homo sapiens genes, matched automatically to the figure's text: RPL18, IGKV1D-13, IGKV1-13, TFF1, C1QA, C1QB, C5, C6, C7, C8A, C8B, C8G, C9, FGFR3

Caption: Neuroinflammation-mediated damage mechanisms at the neuromuscular junction in myasthenia gravis. The pathological progression of myasthenia gravis initiates with aberrant infiltration of pro-inflammatory immune cells. Effector T cells, autoreactive B cells, and activated macrophages from the peripheral circulation breach the blood-nerve barrier and migrate to the neuromuscular junction. Concurrently, resident microglia and astrocytes become activated and adopt a pro-inflammatory phenotype. These immune cells collectively secrete abundant pro-inflammatory cytokines [including tumor necrosis factor-α (TNF-α), interleukin-1β (IL-1β), interleukin-6 (IL-6), interferon-γ (IFN-γ), and interleukin-17 (IL-17)], establishing a sustained, self-amplifying inflammatory network within the neuromuscular junction microenvironment that specifically targets postsynaptic membrane structures. This dysregulated inflammatory cascade induces progressive postsynaptic membrane destruction through three major synergistic pathological mechanisms: (1) Antibody-dependent complement-mediated cytolysis: autoantibodies (primarily anti-acetylcholine receptor [anti-AChR] antibodies) specifically bind to AChRs on the postsynaptic membrane, triggering activation of the classical complement pathway. The complement cascade culminates in assembly and insertion of the membrane attack complex (MAC, C5b-9), forming transmembrane pores that cause physical membrane disruption, ionic homeostasis imbalance, and cytoskeletal disintegration. (2) Direct cytokine-mediated toxicity: pathologically elevated concentrations of pro-inflammatory cytokines (particularly TNF-α and IL-1β) directly initiate apoptotic programs in postsynaptic membrane cells through their cognate receptor signaling pathways. These cytokines also downregulate AChR expression and clustering, accelerate receptor internalization and degradation, and suppress synthesis and trafficking of new receptors, thereby systematically compromising neuromuscular transmission efficiency. (3) Oxidative stress and mitochondrial dysfunction: excessive reactive oxygen species (ROS) and reactive nitrogen species (RNS) generated in the inflammatory microenvironment, along with intracellular ROS released from damaged mitochondria, collectively cause severe oxidative stress injury. This results in lipid peroxidation, protein oxidative modification, and DNA damage, further exacerbating degenerative changes in postsynaptic structures. The synergistic effects of these pathological mechanisms ultimately lead to: (i) dramatic reduction in functional AChR density (to < 30% of normal levels); (ii) simplification and loss of characteristic postsynaptic membrane folds; (iii) significant reduction in postsynaptic membrane surface area; and (iv) decreased neuromuscular transmission safety factor, manifesting clinically as muscle weakness and fatigability. This figure systematically illustrates the complete pathological cascade from immune cell infiltration to synaptic structural destruction. Created with Figdraw (www.figdraw.com)
